# Guanidine Drug Metabolism Action Pathway (PW144654)

Organism: Homo sapiens
Category: Drug Action

## Compounds and other labels in the diagram
Guanidine